PathWhiz reactions with no enzyme recorded

DG(15:0/15:1(9Z)/0:0) + MG(16:0/0:0/0:0) => TG(15:0/15:1(9Z)/16:0)
DG(10:0/14:1(9Z)/0:0) + MG(22:1(13Z)/0:0/0:0) => TG(10:0/14:1(9Z)/22:1(13Z))
DG(10:0/20:1(13Z)/0:0) + MG(16:1(9Z)/0:0/0:0) => TG(10:0/16:1(9Z)/20:1(13Z))
DG(10:0/18:1(9Z)/0:0) + MG(18:1(9Z)/0:0/0:0) => TG(10:0/18:1(9Z)/18:1(9Z))
DG(12:0/20:1(13Z)/0:0) + MG(14:1(9Z)/0:0/0:0) => TG(12:0/14:1(9Z)/20:1(13Z))
DG(12:0/18:1(9Z)/0:0) + MG(16:1(9Z)/0:0/0:0) => TG(12:0/16:1(9Z)/18:1(9Z))
DG(14:0/18:1(9Z)/0:0) + MG(14:1(9Z)/0:0/0:0) => TG(14:0/14:1(9Z)/18:1(9Z))
DG(14:0/16:1(9Z)/0:0) + MG(16:1(9Z)/0:0/0:0) => TG(14:0/16:1(9Z)/16:1(9Z))
DG(14:1(9Z)/18:0/0:0) + MG(14:1(9Z)/0:0/0:0) => TG(14:1(9Z)/14:1(9Z)/18:0)
DG(14:1(9Z)/16:1(9Z)/0:0) + MG(16:0/0:0/0:0) => TG(14:1(9Z)/16:0/16:1(9Z))
DG(15:0/15:1(9Z)/0:0) + MG(16:1(9Z)/0:0/0:0) => TG(15:0/15:1(9Z)/16:1(9Z))
DG(15:1(9Z)/15:1(9Z)/0:0) + MG(16:0/0:0/0:0) => TG(15:1(9Z)/15:1(9Z)/16:0)
DG(10:0/10:0/0:0) + MG(27:0/0:0/0:0) => TG(10:0/10:0/27:0)
DG(10:0/25:0/0:0) + MG(12:0/0:0/0:0) => TG(10:0/12:0/25:0)
DG(10:0/22:0/0:0) + MG(15:0/0:0/0:0) => TG(10:0/15:0/22:0)
DG(12:0/20:0/0:0) + MG(15:0/0:0/0:0) => TG(12:0/15:0/20:0)
DG(14:0/18:0/0:0) + MG(15:0/0:0/0:0) => TG(14:0/15:0/18:0)
DG(15:0/16:0/0:0) + MG(16:0/0:0/0:0) => TG(15:0/16:0/16:0)
DG(10:0/28:0/0:0) + MG(10:0/0:0/0:0) => TG(10:0/10:0/28:0)
DG(10:0/26:0/0:0) + MG(12:0/0:0/0:0) => TG(10:0/12:0/26:0)
DG(10:0/24:0/0:0) + MG(14:0/0:0/0:0) => TG(10:0/14:0/24:0)
DG(10:0/22:0/0:0) + MG(16:0/0:0/0:0) => TG(10:0/16:0/22:0)
DG(10:0/20:0/0:0) + MG(18:0/0:0/0:0) => TG(10:0/18:0/20:0)
DG(12:0/24:0/0:0) + MG(12:0/0:0/0:0) => TG(12:0/12:0/24:0)
DG(12:0/22:0/0:0) + MG(14:0/0:0/0:0) => TG(12:0/14:0/22:0)
DG(12:0/20:0/0:0) + MG(16:0/0:0/0:0) => TG(12:0/16:0/20:0)
DG(12:0/18:0/0:0) + MG(18:0/0:0/0:0) => TG(12:0/18:0/18:0)
DG(14:0/20:0/0:0) + MG(14:0/0:0/0:0) => TG(14:0/14:0/20:0)
DG(14:0/18:0/0:0) + MG(16:0/0:0/0:0) => TG(14:0/16:0/18:0)
DG(15:0/18:0/0:0) + MG(15:0/0:0/0:0) => TG(15:0/15:0/18:0)
DG(10:0/10:0/0:0) + MG(29:0/0:0/0:0) => TG(10:0/10:0/29:0)
DG(10:0/12:0/0:0) + MG(27:0/0:0/0:0) => TG(10:0/12:0/27:0)
DG(10:0/25:0/0:0) + MG(14:0/0:0/0:0) => TG(10:0/14:0/25:0)
DG(10:0/24:0/0:0) + MG(15:0/0:0/0:0) => TG(10:0/15:0/24:0)
DG(12:0/12:0/0:0) + MG(25:0/0:0/0:0) => TG(12:0/12:0/25:0)
DG(12:0/22:0/0:0) + MG(15:0/0:0/0:0) => TG(12:0/15:0/22:0)
DG(14:0/20:0/0:0) + MG(15:0/0:0/0:0) => TG(14:0/15:0/20:0)
DG(15:0/18:0/0:0) + MG(16:0/0:0/0:0) => TG(15:0/16:0/18:0)
DG(10:0/30:0/0:0) + MG(10:0/0:0/0:0) => TG(10:0/10:0/30:0)
DG(10:0/28:0/0:0) + MG(12:0/0:0/0:0) => TG(10:0/12:0/28:0)
DG(10:0/26:0/0:0) + MG(14:0/0:0/0:0) => TG(10:0/14:0/26:0)
DG(10:0/25:0/0:0) + MG(15:0/0:0/0:0) => TG(10:0/15:0/25:0)
DG(10:0/24:0/0:0) + MG(16:0/0:0/0:0) => TG(10:0/16:0/24:0)
DG(10:0/22:0/0:0) + MG(18:0/0:0/0:0) => TG(10:0/18:0/22:0)
DG(10:0/20:0/0:0) + MG(20:0/0:0/0:0) => TG(10:0/20:0/20:0)
DG(12:0/26:0/0:0) + MG(12:0/0:0/0:0) => TG(12:0/12:0/26:0)
DG(12:0/24:0/0:0) + MG(14:0/0:0/0:0) => TG(12:0/14:0/24:0)
DG(12:0/22:0/0:0) + MG(16:0/0:0/0:0) => TG(12:0/16:0/22:0)
DG(12:0/20:0/0:0) + MG(18:0/0:0/0:0) => TG(12:0/18:0/20:0)
DG(14:0/22:0/0:0) + MG(14:0/0:0/0:0) => TG(14:0/14:0/22:0)
DG(14:0/20:0/0:0) + MG(16:0/0:0/0:0) => TG(14:0/16:0/20:0)
DG(14:0/18:0/0:0) + MG(18:0/0:0/0:0) => TG(14:0/18:0/18:0)
DG(15:0/20:0/0:0) + MG(15:0/0:0/0:0) => TG(15:0/15:0/20:0)
DG(16:0/18:0/0:0) + MG(16:0/0:0/0:0) => TG(16:0/16:0/18:0)
DG(10:0/12:0/0:0) + MG(29:0/0:0/0:0) => TG(10:0/12:0/29:0)
DG(10:0/14:0/0:0) + MG(27:0/0:0/0:0) => TG(10:0/14:0/27:0)
DG(10:0/26:0/0:0) + MG(15:0/0:0/0:0) => TG(10:0/15:0/26:0)
DG(10:0/25:0/0:0) + MG(16:0/0:0/0:0) => TG(10:0/16:0/25:0)
DG(12:0/12:0/0:0) + MG(27:0/0:0/0:0) => TG(12:0/12:0/27:0)
DG(12:0/14:0/0:0) + MG(25:0/0:0/0:0) => TG(12:0/14:0/25:0)
DG(12:0/24:0/0:0) + MG(15:0/0:0/0:0) => TG(12:0/15:0/24:0)
DG(14:0/22:0/0:0) + MG(15:0/0:0/0:0) => TG(14:0/15:0/22:0)
DG(15:0/20:0/0:0) + MG(16:0/0:0/0:0) => TG(15:0/16:0/20:0)
DG(15:0/18:0/0:0) + MG(18:0/0:0/0:0) => TG(15:0/18:0/18:0)
DG(10:0/30:0/0:0) + MG(12:0/0:0/0:0) => TG(10:0/12:0/30:0)
DG(10:0/28:0/0:0) + MG(14:0/0:0/0:0) => TG(10:0/14:0/28:0)
DG(10:0/15:0/0:0) + MG(27:0/0:0/0:0) => TG(10:0/15:0/27:0)
DG(10:0/26:0/0:0) + MG(16:0/0:0/0:0) => TG(10:0/16:0/26:0)
DG(10:0/24:0/0:0) + MG(18:0/0:0/0:0) => TG(10:0/18:0/24:0)
DG(10:0/22:0/0:0) + MG(20:0/0:0/0:0) => TG(10:0/20:0/22:0)
DG(12:0/28:0/0:0) + MG(12:0/0:0/0:0) => TG(12:0/12:0/28:0)
DG(12:0/26:0/0:0) + MG(14:0/0:0/0:0) => TG(12:0/14:0/26:0)
DG(12:0/15:0/0:0) + MG(25:0/0:0/0:0) => TG(12:0/15:0/25:0)
DG(12:0/24:0/0:0) + MG(16:0/0:0/0:0) => TG(12:0/16:0/24:0)
DG(12:0/22:0/0:0) + MG(18:0/0:0/0:0) => TG(12:0/18:0/22:0)
DG(12:0/20:0/0:0) + MG(20:0/0:0/0:0) => TG(12:0/20:0/20:0)
DG(14:0/24:0/0:0) + MG(14:0/0:0/0:0) => TG(14:0/14:0/24:0)
DG(14:0/22:0/0:0) + MG(16:0/0:0/0:0) => TG(14:0/16:0/22:0)
DG(14:0/20:0/0:0) + MG(18:0/0:0/0:0) => TG(14:0/18:0/20:0)
DG(15:0/22:0/0:0) + MG(15:0/0:0/0:0) => TG(15:0/15:0/22:0)
DG(16:0/20:0/0:0) + MG(16:0/0:0/0:0) => TG(16:0/16:0/20:0)
DG(16:0/18:0/0:0) + MG(18:0/0:0/0:0) => TG(16:0/18:0/18:0)
DG(10:0/14:0/0:0) + MG(29:0/0:0/0:0) => TG(10:0/14:0/29:0)
DG(10:0/28:0/0:0) + MG(15:0/0:0/0:0) => TG(10:0/15:0/28:0)
DG(10:0/16:0/0:0) + MG(27:0/0:0/0:0) => TG(10:0/16:0/27:0)
DG(10:0/25:0/0:0) + MG(18:0/0:0/0:0) => TG(10:0/18:0/25:0)
DG(12:0/12:0/0:0) + MG(29:0/0:0/0:0) => TG(12:0/12:0/29:0)
DG(12:0/14:0/0:0) + MG(27:0/0:0/0:0) => TG(12:0/14:0/27:0)
DG(12:0/26:0/0:0) + MG(15:0/0:0/0:0) => TG(12:0/15:0/26:0)
DG(12:0/16:0/0:0) + MG(25:0/0:0/0:0) => TG(12:0/16:0/25:0)
DG(14:0/14:0/0:0) + MG(25:0/0:0/0:0) => TG(14:0/14:0/25:0)
DG(14:0/24:0/0:0) + MG(15:0/0:0/0:0) => TG(14:0/15:0/24:0)
DG(15:0/22:0/0:0) + MG(16:0/0:0/0:0) => TG(15:0/16:0/22:0)
DG(15:0/20:0/0:0) + MG(18:0/0:0/0:0) => TG(15:0/18:0/20:0)
DG(10:0/30:0/0:0) + MG(14:0/0:0/0:0) => TG(10:0/14:0/30:0)
DG(10:0/15:0/0:0) + MG(29:0/0:0/0:0) => TG(10:0/15:0/29:0)
DG(10:0/28:0/0:0) + MG(16:0/0:0/0:0) => TG(10:0/16:0/28:0)
DG(10:0/26:0/0:0) + MG(18:0/0:0/0:0) => TG(10:0/18:0/26:0)
DG(10:0/24:0/0:0) + MG(20:0/0:0/0:0) => TG(10:0/20:0/24:0)
DG(10:0/22:0/0:0) + MG(22:0/0:0/0:0) => TG(10:0/22:0/22:0)
DG(12:0/30:0/0:0) + MG(12:0/0:0/0:0) => TG(12:0/12:0/30:0)
DG(12:0/28:0/0:0) + MG(14:0/0:0/0:0) => TG(12:0/14:0/28:0)
DG(12:0/15:0/0:0) + MG(27:0/0:0/0:0) => TG(12:0/15:0/27:0)
DG(12:0/26:0/0:0) + MG(16:0/0:0/0:0) => TG(12:0/16:0/26:0)
DG(12:0/24:0/0:0) + MG(18:0/0:0/0:0) => TG(12:0/18:0/24:0)
DG(12:0/22:0/0:0) + MG(20:0/0:0/0:0) => TG(12:0/20:0/22:0)
DG(14:0/26:0/0:0) + MG(14:0/0:0/0:0) => TG(14:0/14:0/26:0)
DG(14:0/15:0/0:0) + MG(25:0/0:0/0:0) => TG(14:0/15:0/25:0)
DG(14:0/24:0/0:0) + MG(16:0/0:0/0:0) => TG(14:0/16:0/24:0)
DG(14:0/22:0/0:0) + MG(18:0/0:0/0:0) => TG(14:0/18:0/22:0)
DG(14:0/20:0/0:0) + MG(20:0/0:0/0:0) => TG(14:0/20:0/20:0)
DG(15:0/24:0/0:0) + MG(15:0/0:0/0:0) => TG(15:0/15:0/24:0)
DG(16:0/22:0/0:0) + MG(16:0/0:0/0:0) => TG(16:0/16:0/22:0)
DG(16:0/20:0/0:0) + MG(18:0/0:0/0:0) => TG(16:0/18:0/20:0)
DG(18:0/18:0/0:0) + MG(18:0/0:0/0:0) => TG(18:0/18:0/18:0)
DG(10:0/30:0/0:0) + MG(15:0/0:0/0:0) => TG(10:0/15:0/30:0)
DG(10:0/16:0/0:0) + MG(29:0/0:0/0:0) => TG(10:0/16:0/29:0)
DG(10:0/18:0/0:0) + MG(27:0/0:0/0:0) => TG(10:0/18:0/27:0)
DG(10:0/25:0/0:0) + MG(20:0/0:0/0:0) => TG(10:0/20:0/25:0)
DG(12:0/14:0/0:0) + MG(29:0/0:0/0:0) => TG(12:0/14:0/29:0)
DG(12:0/28:0/0:0) + MG(15:0/0:0/0:0) => TG(12:0/15:0/28:0)
DG(12:0/16:0/0:0) + MG(27:0/0:0/0:0) => TG(12:0/16:0/27:0)
DG(12:0/18:0/0:0) + MG(25:0/0:0/0:0) => TG(12:0/18:0/25:0)
DG(14:0/14:0/0:0) + MG(27:0/0:0/0:0) => TG(14:0/14:0/27:0)
DG(14:0/26:0/0:0) + MG(15:0/0:0/0:0) => TG(14:0/15:0/26:0)
DG(14:0/16:0/0:0) + MG(25:0/0:0/0:0) => TG(14:0/16:0/25:0)
DG(15:0/25:0/0:0) + MG(15:0/0:0/0:0) => TG(15:0/15:0/25:0)
DG(15:0/24:0/0:0) + MG(16:0/0:0/0:0) => TG(15:0/16:0/24:0)
DG(15:0/22:0/0:0) + MG(18:0/0:0/0:0) => TG(15:0/18:0/22:0)
DG(15:0/20:0/0:0) + MG(20:0/0:0/0:0) => TG(15:0/20:0/20:0)
DG(10:0/30:0/0:0) + MG(16:0/0:0/0:0) => TG(10:0/16:0/30:0)
DG(10:0/28:0/0:0) + MG(18:0/0:0/0:0) => TG(10:0/18:0/28:0)
DG(10:0/26:0/0:0) + MG(20:0/0:0/0:0) => TG(10:0/20:0/26:0)
DG(10:0/24:0/0:0) + MG(22:0/0:0/0:0) => TG(10:0/22:0/24:0)
DG(12:0/30:0/0:0) + MG(14:0/0:0/0:0) => TG(12:0/14:0/30:0)
DG(12:0/15:0/0:0) + MG(29:0/0:0/0:0) => TG(12:0/15:0/29:0)
DG(12:0/28:0/0:0) + MG(16:0/0:0/0:0) => TG(12:0/16:0/28:0)
DG(12:0/26:0/0:0) + MG(18:0/0:0/0:0) => TG(12:0/18:0/26:0)
DG(12:0/24:0/0:0) + MG(20:0/0:0/0:0) => TG(12:0/20:0/24:0)
DG(12:0/22:0/0:0) + MG(22:0/0:0/0:0) => TG(12:0/22:0/22:0)
DG(14:0/28:0/0:0) + MG(14:0/0:0/0:0) => TG(14:0/14:0/28:0)
DG(14:0/15:0/0:0) + MG(27:0/0:0/0:0) => TG(14:0/15:0/27:0)